Receptor: PRSS55
Organism: Homo sapiens
Protein name: Serine protease 55

Ligands in cell-cell communication lists:
1. LRRC4 (Leucine-rich repeat-containing protein 4): listed by Cellinker (via LIANA), NicheNet v2